# GEMM_RNA_motif regulon

Organism: Shewanella sp MR-7
Source: RegPrecise 3
Regulator type: RNA regulatory element
Size: 3 genes in 3 operons
Method: comparative genomics reconstruction; positions are relative to the first gene's start codon

Regulated operons:
- Shewmr7_2888. Element: TTATTGTGAAAGGCA... at -196 (score 76.2). Genes: Shewmr7_2888: Chitinase (EC 3.2.1.14).
- Shewmr7_0577. Element: TGACGAACAGGCACA... at -174 (score 55.2). Genes: Shewmr7_0577: Hypothetical secreted protein.
- cbp. Element: ACCGTATTTGGCAAA... at -220 (score 72.8). Genes: cbp (Shewmr7_0947): Chitin and N-acetylglucosamine-binding protein.

Biological process: Second messenger response
Effector: Cyclic diguanylate
Regulator family: RF01051
Regulog: GEMM_RNA_motif - Shewanellaceae
